RHEA:56536: 1,2-di-(12R-hydroxy-9Z-octadecenoyl)-sn-glycerol + (12R)-hydroxy-(9Z)-octadecenoyl-CoA = 1,2,3-tri-(12R-hydroxy-9Z-octadecenoyl)-glycerol + CoA

Left side:
- 1,2-di-(12R-hydroxy-9Z-octadecenoyl)-sn-glycerol [sn-1,2-diricinolein]: CHEBI:140525; formula C39H72O7, charge 0; SMILES CCCCCC[C@H](O)C/C=C\CCCCCCCC(=O)O[C@@H](CO)COC(=O)CCCCCCC/C=C/C[C@@H](O)CCCCCC
- (12R)-hydroxy-(9Z)-octadecenoyl-CoA [(9Z,12R)-12-hydroxyoctadec-9-enoyl-CoA(4−)]: CHEBI:139559; formula C39H64N7O18P3S, charge -4; SMILES CCCCCC[C@@H](O)C/C=C\CCCCCCCC(=O)SCCNC(=O)CCNC(=O)[C@H](O)C(C)(C)COP(=O)([O-])OP(=O)([O-])OC[C@H]1O[C@@H](n2cnc3c(N)ncnc32)[C@H](O)[C@@H]1OP(=O)([O-])[O-]
Right side:
- 1,2,3-tri-(12R-hydroxy-9Z-octadecenoyl)-glycerol [triricinolein]: CHEBI:140471; formula C57H104O9, charge 0; SMILES CCCCCC[C@@H](O)C/C=C\CCCCCCCC(=O)OCC(COC(=O)CCCCCCC/C=C\C[C@H](O)CCCCCC)OC(=O)CCCCCCC/C=C\C[C@H](O)CCCCCC
- CoA [coenzyme A(4−)]: CHEBI:57287; formula C21H32N7O16P3S, charge -4; SMILES CC(C)(COP(=O)([O-])OP(=O)([O-])OC[C@H]1O[C@@H](n2cnc3c(N)ncnc32)[C@H](O)[C@@H]1OP(=O)([O-])[O-])[C@@H](O)C(=O)NCCC(=O)NCCS
Reaction SMILES (left to right): CCCCCC[C@H](O)C/C=C\CCCCCCCC(=O)O[C@@H](CO)COC(=O)CCCCCCC/C=C/C[C@@H](O)CCCCCC.CCCCCC[C@@H](O)C/C=C\CCCCCCCC(=O)SCCNC(=O)CCNC(=O)[C@H](O)C(C)(C)COP(=O)([O-])OP(=O)([O-])OC[C@H]1O[C@@H](N2C=NC3=C2N=CN=C3N)[C@H](O)[C@@H]1OP(=O)([O-])[O-]>>CCCCCC[C@@H](O)C/C=C\CCCCCCCC(=O)OCC(COC(=O)CCCCCCC/C=C\C[C@H](O)CCCCCC)OC(=O)CCCCCCC/C=C\C[C@H](O)CCCCCC.CC(C)(COP(=O)([O-])OP(=O)([O-])OC[C@H]1O[C@@H](N2C=NC3=C2N=CN=C3N)[C@H](O)[C@@H]1OP(=O)([O-])[O-])[C@@H](O)C(=O)NCCC(=O)NCCS
Status: approved, chemically balanced.
Gene Ontology function: GO:0004144 diacylglycerol O-acyltransferase activity
Specific form of: an acyl-CoA + a 1,2-diacyl-sn-glycerol = a triacyl-sn-glycerol + CoA (RHEA:10868)

Enzymes curated in Swiss-Prot (1 proteins, 1 organisms):
- Ricinus communis (Castor bean): DGAT2, Diacylglycerol O-acyltransferase 2 (A1A442; physiological direction left-to-right; experimental; PMID:17084870)

Literature: PMID:17084870
